MNXR201233: reaction in the MetaNetX namespace

Reaction: D-glucose + (Z)-3-hydroxypropyl-N-(sulfonatooxy)methanimidothioate + H(+) = (Z)-3-hydroxypropyl glucosinolate + H2O
Mass and charge balanced.

The same reaction in each source database:
- Rhea 69232: (Z)-3-hydroxypropyl glucosinolate + H2O = (Z)-3-hydroxypropyl-N-(sulfonatooxy)methanimidothioate + D-glucose + H(+)
